Acetylthiocholine
Sus scrofa, Comparative Toxicogenomics Database, MeSH D000122

Interactions in context:
- ACHE protein results in increased hydrolysis of Acetylthiocholine (PMID 22407886)
